MNXR196502: ATP:D-ribulose 1-phosphotransferase

Reaction: D-ribulose 1-phosphate (MNXM1368536) + H(+) (MNXM1) + ADP (MNXM40333) = alpha-D-ribulose (MNXM1371691) + ATP (MNXM3)
Mass and charge balanced.
Compounds:
- D-ribulose 1-phosphate (MNXM1368536; chebi:71680), C5H9O8P, charge -2, SMILES O=C(COP(=O)([O-])[O-])[C@H](O)[C@H](O)CO
- H(+) (MNXM1; mnx:PROTON), H, charge 1, SMILES [H+]
- ADP (MNXM40333; chebi:456216), C10H12N5O10P2, charge -3, SMILES NC1=NC=NC2=C1N=CN2[C@@H]1O[C@H](COP(=O)([O-])OP(=O)([O-])[O-])[C@@H](O)[C@H]1O
- alpha-D-ribulose (MNXM1371691; chebi:28552), C5H10O5, charge 0, SMILES OC[C@]1(O)OC[C@@H](O)[C@H]1O
- ATP (MNXM3; chebi:30616), C10H12N5O13P3, charge -4, SMILES NC1=NC=NC2=C1N=CN2[C@@H]1O[C@H](COP(=O)([O-])OP(=O)([O-])OP(=O)([O-])[O-])[C@@H](O)[C@H]1O
EC numbers: 2.7.1.51 (L-fuculokinase)

The same reaction in each source database:
- KEGG R12695 (ATP:D-ribulose 1-phosphotransferase): ATP + D-Ribulose <=> ADP + D-Ribulose 1-phosphate
- ModelSEED rxn19445 (DARABKIN-RXN.c): ATP + D-Ribulose = ADP + H+ + D-ribulose-1-P
